RTKI cpd
Gallus gallus, Comparative Toxicogenomics Database, MeSH C101044

RTKI cpd results in decreased expression of mRNA:
- ID1, ID3, ID4 (PMID 18325989)

RTKI cpd results in increased expression of mRNA:
- ID2 (PMID 18325989)
